NIBAN2 (niban apoptosis regulator 2)
Homo sapiens, PhosphoSitePlus regulatory sites

Protein type: Cell adhesion
UniProt: Q96TA1

Modified sites with a known effect (1):
- Y593 phosphorylation: PIDWGEEySNSGGGG | function: molecular association, regulation; phosphorylation | process: carcinogenesis, induced; signaling pathway regulation | protein binding: HRas (induced) | note: promotes the dissociation of p120RasGAP from H-Ras; regulates phosphorylation of Ser residues of Meg-3 | PMID 26721396
